ModelSEED biochemistry: reactions without an EC number (Primary Database) (part 71 of 108)

21104 reactions.

O2 + Eicosapentaenoic acid + reduced [NADPH--hemoprotein reductase] <=> H2O + H+ + 14,15-epoxy-(5Z,8Z,11Z,17Z)-eicosatetraenoate + oxidized [NADPH--hemoprotein reductase]
  52176, rxn53274; Rhea 52176, 52177, 52178, 52179; not balanced as written (CPDFORMERROR)
O2 + GSH + 3-Indoleacetaldoxime + reduced [NADPH--hemoprotein reductase] <=> 2 H2O + H+ + (E)-1-(glutathione-S-yl)-2-(1H-indol-3-yl)acetohydroximate + oxidized [NADPH--hemoprotein reductase]
  52180, rxn53275; Rhea 52180, 52181, 52182, 52183; not balanced as written (CPDFORMERROR)
O2 + 3-Indoleacetaldoxime + reduced [NADPH--hemoprotein reductase] <=> H2O + H+ + IAOx N-oxide + oxidized [NADPH--hemoprotein reductase]
  52184, rxn53276; Rhea 52184, 52185, 52186, 52187; not balanced as written (CPDFORMERROR)
GSH + IAOx N-oxide => H2O + (E)-1-(glutathione-S-yl)-2-(1H-indol-3-yl)acetohydroximate
  52188, rxn53277; Rhea 52188, 52189, 52190, 52191
O2 + GSH + (E)-Phenylacetaldoxime + reduced [NADPH--hemoprotein reductase] <=> 2 H2O + H+ + S-[(Z)-Phenylacetohydroximoyl]-L-glutathione + oxidized [NADPH--hemoprotein reductase]
  52192, rxn53278; Rhea 52192, 52193, 52194, 52195; not balanced as written (CPDFORMERROR)
O2 + (E)-Phenylacetaldoxime + reduced [NADPH--hemoprotein reductase] <=> H2O + H+ + 2-phenylacetonitrile oxide + oxidized [NADPH--hemoprotein reductase]
  52196, rxn53279; Rhea 52196, 52197, 52198, 52199; not balanced as written (CPDFORMERROR)
O2 + 2 H+ + Butachlor + 2 reduced [2Fe-2S]-[ferredoxin] <=> H2O + butyl formate + 2-chloro-N-(2,6-diethylphenyl)acetamide + 2 oxidized [2Fe-2S]-[ferredoxin]
  52204, rxn53280; Rhea 52204, 52205, 52206, 52207; not balanced as written (CPDFORMERROR)
O2 + 2 H+ + Alachlor + 2 reduced [2Fe-2S]-[ferredoxin] <=> H2O + methyl formate + 2-chloro-N-(2,6-diethylphenyl)acetamide + 2 oxidized [2Fe-2S]-[ferredoxin]
  52208, rxn53281; Rhea 52208, 52209, 52210, 52211; not balanced as written (CPDFORMERROR)
O2 + 2 H+ + Acetochlor + 2 reduced [2Fe-2S]-[ferredoxin] <=> H2O + 2-chloro-N-(2-ethyl,6-methylphenyl)acetamide + ethyl formate + 2 oxidized [2Fe-2S]-[ferredoxin]
  52212, rxn53282; Rhea 52212, 52213, 52214, 52215; not balanced as written (CPDFORMERROR)
H2O + [(1''->2')-ADP-alpha-D-ribose](n) <=> ADPribose + [(1''->2')-ADP-alpha-D-ribose](n-1)
  52216, rxn53283; Rhea 52216, 52217, 52218, 52219; not balanced as written (CPDFORMERROR)
3 O2 + Heme + 10 H+ + 3 Donor-H2 <=> 3 H2O + CO + Fe+2 + 3 Sulfur-Acceptors + 3,7-bis(2-carboxyethyl)-2,8,13,18-tetramethyl-12,17-divinylbilin-1,19(21H,24H)-dione
  52224, rxn53284; Rhea 52224, 52225, 52226, 52227; not balanced as written (CI:-6)
3 O2 + Heme + 9 H+ + 3 Donor-H2 <=> 3 H2O + CO + Fe+2 + 3 Sulfur-Acceptors + 3,7-bis(2-carboxyethyl)-2,8,12,17-tetramethyl-13,18-divinylbilin-1,19(21H,24H)-dione
  52228, rxn53285; Rhea 52228, 52229, 52230, 52231; not balanced as written (CI:-6)
3 O2 + Heme + 8 H+ + 3 Donor-H2 <=> 3 H2O + Fe+2 + 3 Sulfur-Acceptors + mycobilin a
  52232, rxn53286; Rhea 52232, 52233, 52234, 52235; not balanced as written (CI:-6)
3 O2 + Heme + 8 H+ + 3 Donor-H2 <=> 3 H2O + Fe+2 + 3 Sulfur-Acceptors + mycobilin b
  52236, rxn53287; Rhea 52236, 52237, 52238, 52239; not balanced as written (CI:-6)
4 H+ + 2 Manganese(IV) oxide => 2 H2O + O2 + 2 Mn2+
  52240, rxn53288; Rhea 52240, 52241, 52242, 52243
H2O + 2 S-Adenosyl-L-methionine + a bacteriochlorophyllide c <=> 2 L-Methionine + 2 H+ + 2 5'-Deoxyadenosine + a bacteriochlorophyllide e
  52252, rxn53289; Rhea 52252, 52253, 52254, 52255
H2O + S-Adenosyl-L-methionine + a 7(1)-hydroxybacteriochlorophyllide c <=> L-Methionine + H+ + 5'-Deoxyadenosine + a 7(1),7(1)-dihydroxybacteriochlorophyllide c
  52256, rxn53290; Rhea 52256, 52257, 52258, 52259
a 7(1),7(1)-dihydroxybacteriochlorophyllide c <=> H2O + a bacteriochlorophyllide e
  52260, rxn53291; Rhea 52260, 52261, 52262, 52263
O2 + Linoleate + reduced [NADPH--hemoprotein reductase] <=> H2O + H+ + 11-hydroxy-(9Z,12Z)-octadecadienoate + oxidized [NADPH--hemoprotein reductase]
  52284, rxn53292; Rhea 52284, 52285, 52286, 52287; not balanced as written (CPDFORMERROR)
O2 + Arachidonate + reduced [NADPH--hemoprotein reductase] <=> H2O + H+ + 7-hydroxy-(5Z,8Z,11Z,14Z)-eicosatetraenoate + oxidized [NADPH--hemoprotein reductase]
  52288, rxn53293; Rhea 52288, 52289, 52290, 52291; not balanced as written (CPDFORMERROR)
O2 + Arachidonate + reduced [NADPH--hemoprotein reductase] <=> H2O + H+ + 13-hydroxy-(5Z,8Z,11Z,14Z)-eicosatetraenoate + oxidized [NADPH--hemoprotein reductase]
  52292, rxn53294; Rhea 52292, 52293, 52294, 52295; not balanced as written (CPDFORMERROR)
O2 + Arachidonate + reduced [NADPH--hemoprotein reductase] <=> H2O + H+ + 10-hydroxy-(5Z,8Z,11Z,14Z)-eicosatetraenoate + oxidized [NADPH--hemoprotein reductase]
  52296, rxn53295; Rhea 52296, 52297, 52298, 52299; not balanced as written (CPDFORMERROR)
O2 + Arachidonate + reduced [NADPH--hemoprotein reductase] <=> H2O + H+ + 12(R)-HETE + oxidized [NADPH--hemoprotein reductase]
  52300, rxn53296; Rhea 52300, 52301, 52302, 52303; not balanced as written (CPDFORMERROR)
NADP + 2-Hydroxyglutarate <=> NADPH + 2-Oxoglutarate + H+
  52308, rxn53297; dG'0 6.1 +/- 0.5 kcal/mol (eQuilibrator); Rhea 52308, 52309, 52310, 52311
NAD + thromboxane B2 <=> NADH + H+ + 11-Dehydro-thromboxane B2
  52312, rxn53298; dG'0 -2.2 +/- 0.5 kcal/mol (eQuilibrator); Rhea 52312, 52313, 52314, 52315
O2 + Tryptamine + reduced [NADPH--hemoprotein reductase] <=> H2O + H+ + Serotonin + oxidized [NADPH--hemoprotein reductase]
  52320, rxn53299; Rhea 52320, 52321, 52322, 52323; not balanced as written (CPDFORMERROR)
4 O2 + 2 L-Arginine + 3 Reduced flavodoxin <=> 4 H2O + 5 H+ + 2 Citrulline + 2 NO + 3 Oxidized flavodoxin
  52324, rxn53300; Rhea 52324, 52325, 52326, 52327; not balanced as written (CPDFORMERROR)
O2 + L-Arginine + Reduced flavodoxin <=> H2O + H+ + Oxidized flavodoxin + L-hydroxyarginine
  52328, rxn53301; Rhea 52328, 52329, 52330, 52331; not balanced as written (CPDFORMERROR)
2 O2 + Reduced flavodoxin + 2 L-hydroxyarginine <=> 2 H2O + 3 H+ + 2 Citrulline + 2 NO + Oxidized flavodoxin
  52332, rxn53302; Rhea 52332, 52333, 52334, 52335; not balanced as written (CPDFORMERROR)
5'-Acylphosphoadenosine + holo-[mycocerosate synthase] <=> AMP + H+ + long-chain fatty acyl-[mycocerosate synthase]
  52340, rxn53303; Rhea 52340, 52341, 52342, 52343; not balanced as written (CPDFORMERROR)
3-phosphoadenylylsulfate + Cerebrosterol <=> Adenosine 3-5-bisphosphate + H+ + (24S)-hydroxycholesterol 24-sulfate
  52344, rxn53304; Rhea 52344, 52345, 52346, 52347
3-phosphoadenylylsulfate + Cerebrosterol <=> Adenosine 3-5-bisphosphate + H+ + (24S)-hydroxycholesterol 3-sulfate
  52348, rxn53305; Rhea 52348, 52349, 52350, 52351
3-phosphoadenylylsulfate + (24S)-hydroxycholesterol 24-sulfate <=> Adenosine 3-5-bisphosphate + H+ + (24S)-hydroxycholesterol 3,24-disulfate
  52352, rxn53306; Rhea 52352, 52353, 52354, 52355
(+)-demethylpiperitol + (6S)-5,6,7,8-tetrahydrofolyl-(gamma-L-Glu)(n) <=> (+)-didemethylpinoresinol + (6R)-5,10-methylenetetrahydrofolyl-(gamma-L-Glu)(n)
  52376, rxn53307; Rhea 52376, 52377, 52378, 52379; not balanced as written (CPDFORMERROR)
CMP-N-acetylneuraminate + beta-Gal-13-beta-GalNac-R <=> CMP + H+ + alpha-N-Acetylneuraminyl-2,3-beta-D-galactosyl-1,3-N-acetyl-D- galactosaminyl-R
  52380, rxn53308; Rhea 52380, 52381, 52382, 52383
UDP-GalNAc + L-threonyl-[protein] <=> UDP + H+ + 3-O-[N-acetyl-alpha-D-galactosaminyl]-L-threonyl-[protein]
  52424, rxn53309; Rhea 52424, 52425, 52426, 52427; not balanced as written (CPDFORMERROR)
NADH + H+ + 12-Keto-LTB4 => NAD + 12-oxo-(5S)-hydroxy-(6Z,8E,14Z)-eicosatrienoate
  52428, rxn53310; dG'0 -15.5 +/- 0.4 kcal/mol (eQuilibrator); Rhea 52428, 52429, 52430, 52431
H2O + H+ + 3-amino-D-alanine <=> 2 NH3 + Pyruvate
  52432, rxn53311; dG'0 -3.8 +/- 1.1 kcal/mol (Group contribution); Rhea 52432, 52433, 52434, 52435
CPD-19886 + an acyl-CoA <=> CoA + Phosphatidyl-myo-inositol-Man-6-acyl-Man
  52436, rxn53312; Rhea 52436, 52437, 52438, 52439
GDP-mannose + a 1,2-diacyl-sn-glycero-3-phospho-[alpha-D-6-acyl-mannopyranosyl-(1<->6)-D-myo-inositol] <=> GDP + H+ + Phosphatidyl-myo-inositol-Man-6-acyl-Man
  52444, rxn53313; Rhea 52444, 52445, 52446, 52447
UDPglucuronate + 16alpha-Hydroxyestrone => UDP + H+ + 16alpha-hydroxyestrone 3-O-(beta-D-glucuronate)
  52448, rxn53314; dG'0 -18.0 +/- 0.5 kcal/mol (eQuilibrator); Rhea 52448, 52449, 52450, 52451
UDPglucuronate + 16alpha-Hydroxyestrone <=> UDP + H+ + 16alpha-hydroxyestrone 16-O-(beta-D-glucuronate)
  52452, rxn53315; dG'0 -1.0 +/- 0.6 kcal/mol (eQuilibrator); Rhea 52452, 52453, 52454, 52455
UDPglucuronate + Estriol => UDP + H+ + 16alpha,17beta-Estriol 3-(beta-D-glucuronide)
  52468, rxn53316; dG'0 -17.6 +/- 0.5 kcal/mol (eQuilibrator); Rhea 52468, 52469, 52470, 52471
O2 + 16-Methoxytabersonine + reduced [NADPH--hemoprotein reductase] <=> H2O + H+ + (3R)-3-hydroxy-16-methoxy-1,2-didehydro-2,3-dihydrotabersonine + oxidized [NADPH--hemoprotein reductase]
  52480, rxn53317; Rhea 52480, 52481, 52482, 52483; not balanced as written (CPDFORMERROR)
16-Methoxy-2,3-dihydro-3-hydroxytabersonine + Sulfur-Acceptors <=> 2 H+ + Donor-H2 + (3R)-3-hydroxy-16-methoxy-1,2-didehydro-2,3-dihydrotabersonine
  52484, rxn53318; Rhea 52484, 52485, 52486, 52487; not balanced as written (CI:2)
O2 + Dinoprostone + reduced [NADPH--hemoprotein reductase] <=> H2O + H+ + 20-hydroxy prostaglandin E2 + oxidized [NADPH--hemoprotein reductase]
  52488, rxn53319; Rhea 52488, 52489, 52490, 52491; not balanced as written (CPDFORMERROR)
O2 + Arachidonate + reduced [NADPH--hemoprotein reductase] <=> H2O + H+ + 11(R)-HETE + oxidized [NADPH--hemoprotein reductase]
  52492, rxn53320; Rhea 52492, 52493, 52494, 52495; not balanced as written (CPDFORMERROR)
O2 + Arachidonate + reduced [NADPH--hemoprotein reductase] <=> H2O + H+ + (15R)-hydroxyeicosapentaenoate + oxidized [NADPH--hemoprotein reductase]
  52496, rxn53321; Rhea 52496, 52497, 52498, 52499; not balanced as written (CPDFORMERROR)
O2 + Linoleate + reduced [NADPH--hemoprotein reductase] <=> H2O + H+ + (13R)-hydroxy-(9Z,11E)-octadecadienoate + oxidized [NADPH--hemoprotein reductase]
  52500, rxn53322; Rhea 52500, 52501, 52502, 52503; not balanced as written (CPDFORMERROR)
O2 + Linoleate + reduced [NADPH--hemoprotein reductase] <=> H2O + H+ + 9(R)-hydroxy-(10E,12Z)-octadecadienoate + oxidized [NADPH--hemoprotein reductase]
  52504, rxn53323; Rhea 52504, 52505, 52506, 52507; not balanced as written (CPDFORMERROR)
O2 + Arachidonate + reduced [NADPH--hemoprotein reductase] <=> H2O + H+ + 13(S)-hydroxy-(5Z,8Z,11Z,14Z)-eicosatetraenoate + oxidized [NADPH--hemoprotein reductase]
  52508, rxn53324; Rhea 52508, 52509, 52510, 52511; not balanced as written (CPDFORMERROR)
trans-4-Hydroxy-L-proline + a_quinone <=> H+ + 3-Hydroxy-L-1-pyrroline-5-carboxylate + a quinol
  52512, rxn53325; Rhea 52512, 52513, 52514, 52515
trans-4-Hydroxy-L-proline + Ubidecarenone => H+ + 3-Hydroxy-L-1-pyrroline-5-carboxylate + ubiquinol(10)
  52516, rxn53326; Rhea 52516, 52517, 52518, 52519
O2 + Alprostadil + reduced [NADPH--hemoprotein reductase] <=> H2O + H+ + 20-hydroxy prostaglandin E1 + oxidized [NADPH--hemoprotein reductase]
  52520, rxn53327; Rhea 52520, 52521, 52522, 52523; not balanced as written (CPDFORMERROR)
O2 + prostaglandin A1 + reduced [NADPH--hemoprotein reductase] <=> H2O + H+ + 20-hydroxy prostaglandin A1 + oxidized [NADPH--hemoprotein reductase]
  52524, rxn53328; Rhea 52524, 52525, 52526, 52527; not balanced as written (CPDFORMERROR)
2-Oxoglutarate + L-Asparagine <=> L-Glutamate + 2-Oxosuccinamate
  52528, rxn53329; Rhea 52528, 52529, 52530, 52531
ATP + 3-Dehydro-L-threonate <=> ADP + H+ + (2R)-2-hydroxy-3-oxo-4-(phosphonatooxy)butanoate
  52556, rxn53330; dG'0 -3.1 +/- 1.5 kcal/mol (dGPredictor); Rhea 52556, 52557, 52558, 52559
(3R)-3,4-dihydroxy-2-oxobutanoate <=> 3-Dehydro-L-threonate
  52560, rxn53331; dG'0 -0.4 +/- 0.3 kcal/mol (eQuilibrator); Rhea 52560, 52561, 52562, 52563
UDPglucuronate + epitestosterone <=> UDP + H+ + epitestosterone 17-O-(beta-D-glucuronate)
  52568, rxn53332; dG'0 -0.6 +/- 0.6 kcal/mol (eQuilibrator); Rhea 52568, 52569, 52570, 52571
NAD + lithocholoyl-CoA <=> NADH + H+ + 3-oxocholan-24-oyl-CoA
  52596, rxn53333; dG'0 2.2 +/- 0.4 kcal/mol (eQuilibrator); Rhea 52596, 52597, 52598, 52599
L-Methionine + Propionyl-CoA <=> CoA + H+ + N-propanoyl-L-methioninate
  52600, rxn53334; Rhea 52600, 52601, 52602, 52603
ATP + 3-O-(N-acetyl-beta-D-galactosaminyl-(1->3)-N-acetyl-beta-D-glucosaminyl-(1->4)-alpha-D-mannosyl)-L-seryl-[protein] <=> ADP + H+ + 3-O-(N-acetyl-beta-D-galactosaminyl-(1->3)-N-acetyl-beta-D-glucosaminyl-(1->4)-6-O-phospho-alpha-D-mannosyl)-L-seryl-[protein]
  52604, rxn53335; Rhea 52604, 52605, 52606, 52607; not balanced as written (CPDFORMERROR)
NADP + 2-hydroxybutanoate <=> NADPH + H+ + 2-Oxobutyrate
  52608, rxn53336; Rhea 52608, 52609, 52610, 52611
H+ + 3-S-methylthiopropionyl-CoA + oxidized [electron-transfer flavoprotein] <=> Reduced electron-transferring flavoprotein + methylthioacryloyl-CoA
  52612, rxn53337; Rhea 52612, 52613, 52614, 52615; not balanced as written (CPDFORMERROR)
ATP + 3-O-[beta-D-GalNAc-(1->3)-beta-D-GlcNAc-(1->4)-alpha-D-Man]-L-Thr-[protein] <=> ADP + H+ + 3-O-[beta-D-GalNAc-(1->3)-beta-D-GlcNAc-(1->4)-(O-6-P-alpha-D-Man)]-Thr-[protein]
  52616, rxn53338; Rhea 52616, 52617, 52618, 52619; not balanced as written (CPDFORMERROR)
ATP + L-Glutamate + [amino-group carrier protein]-C-terminal-L-glutamate <=> ADP + Phosphate + H+ + [amino-group carrier protein]-C-terminal-gamma-(L-glutamyl)-L-glutamate
  52624, rxn53339; Rhea 52624, 52625, 52626, 52627; not balanced as written (CPDFORMERROR)
H2O + H+ + an N-fatty-acyl-L-alpha-amino acid <=> Carboxylic acid + L-Amino acid
  52628, rxn53340; Rhea 52628, 52629, 52630, 52631
ATP + [amino-group carrier protein]-C-terminal-gamma-(L-glutamyl)-L-glutamate <=> ADP + [amino-group carrier protein]-C-terminal-gamma-(5-phospho-L-glutamyl)-L-glutamate
  52632, rxn53341; Rhea 52632, 52633, 52634, 52635; not balanced as written (CPDFORMERROR)
O2 + 2-Oxoglutarate + a 5-methyl-2'-deoxycytidine in DNA <=> CO2 + Succinate + a 5-hydroxymethyl-2'-deoxycytidine in DNA
  52636, rxn53342; Rhea 52636, 52637, 52638, 52639; not balanced as written (CPDFORMERROR)
S-Adenosyl-homocysteine + H+ + eburicol => S-Adenosyl-L-methionine + Lanosterol
  52652, rxn53343; Rhea 52652, 52653, 52654, 52655
ATP + ACP + L-Amino acid <=> PPi + AMP + an L-alpha-aminoacyl-[ACP]
  52660, rxn53344; Rhea 52660, 52661, 52662, 52663; not balanced as written (CPDFORMERROR)
(S)-3-Hydroxyacyl-CoA <=> H2O + Dehydroacyl-CoA
  52664, rxn53345; Rhea 52664, 52665, 52666, 52667
NADP + Phosphate + [amino-group carrier protein]-C-terminal-gamma-(L-glutamyl-5-semialdehyde)-L-glutamate <=> NADPH + H+ + [amino-group carrier protein]-C-terminal-gamma-(5-phospho-L-glutamyl)-L-glutamate
  52668, rxn53346; Rhea 52668, 52669, 52670, 52671; not balanced as written (CPDFORMERROR)
2-Oxoglutarate + [amino-group carrier protein]-C-terminal-gamma-(L-ornithyl)-L-glutamate <=> L-Glutamate + [amino-group carrier protein]-C-terminal-gamma-(L-glutamyl-5-semialdehyde)-L-glutamate
  52672, rxn53347; Rhea 52672, 52673, 52674, 52675; not balanced as written (CPDFORMERROR)
H2O + [amino-group carrier protein]-C-terminal-gamma-(L-ornithyl)-L-glutamate <=> Ornithine + [amino-group carrier protein]-C-terminal-L-glutamate
  52676, rxn53348; Rhea 52676, 52677, 52678, 52679; not balanced as written (CPDFORMERROR)
Acetyl-CoA + L-Phenylglycine <=> CoA + H+ + N-acetyl-L-alpha-phenylglycine
  52680, rxn53349; dG'0 -4.3 +/- 0.6 kcal/mol (eQuilibrator); Rhea 52680, 52681, 52682, 52683
NAD + Pyridoxol <=> NADH + H+ + Pyridoxal
  52684, rxn53350; dG'0 7.6 +/- 0.6 kcal/mol (eQuilibrator); Rhea 52684, 52685, 52686, 52687
H2O + UMP => Uracil + ribose-5-phosphate
  52704, rxn53351; Rhea 52704, 52705, 52706, 52707
H2O + GMP <=> ribose-5-phosphate + Guanine
  52708, rxn53352; dG'0 -2.7 +/- 0.7 kcal/mol (eQuilibrator); MetaCyc RXN0-7352; Rhea 52708, 52709, 52710, 52711
H2O + dTMP => Thymine + deoxyribose-5-phosphate
  52712, rxn53353; Rhea 52712, 52713, 52714, 52715
H2O + ATP + 5-methyluridine(54) in tRNA + [TtuB sulfur-carrier protein]-Gly-NH-CH2-C(O)SH <=> PPi + AMP + 2 H+ + [TtuB sulfur-carrier protein]-C-terminal Gly-Gly + 5-methyl-2-thiouridine(54) in tRNA
  52720, rxn53354; Rhea 52720, 52721, 52722, 52723; not balanced as written (CPDFORMERROR)
3-phosphoadenylylsulfate + an aliphatic (Z)-desulfo-glucosinolate <=> Adenosine 3-5-bisphosphate + H+ + a (Z)-omega-(methylsulfanyl)-N-sulfo-alkylhydroximate S-glucoside
  52724, rxn53355; Rhea 52724, 52725, 52726, 52727; not balanced as written (CPDFORMERROR)
H2O + an S-[(1E)-1-(hydroxyimino)-omega-(methylsulfanyl)alkyl]-L-glutathione <=> L-Glutamate + an S-[(1E)-1-(hydroxyimino)-omega-(methylsulfanyl)alkyl]-L-cysteinylglycine
  52756, rxn53356; Rhea 52756, 52757, 52758, 52759; not balanced as written (CPDFORMERROR)
H2O + (E)-1-(glutathione-S-yl)-2-(1H-indol-3-yl)acetohydroximate <=> L-Glutamate + (E)-1-(glycyl-L-cystein-S-yl)-2-(1H-indol-3-yl)acetohydroximate
  52764, rxn53357; dG'0 -3.5 +/- 0.7 kcal/mol (eQuilibrator); Rhea 52764, 52765, 52766, 52767
2 O2 + 2-amino-3-{[cyano(1H-indol-3-yl)methyl]sulfanyl}propanoic acid + 2 reduced [NADPH--hemoprotein reductase] <=> 4 H2O + CO2 + 2 H+ + HCN + 3-thiazol-2'-yl-indole + 2 oxidized [NADPH--hemoprotein reductase]
  52776, rxn53358; Rhea 52776, 52777, 52778, 52779; not balanced as written (CPDFORMERROR)
H+ + Donor-H2 + 2-(hydroxysulfanyl)hercynine <=> H2O + Ergothioneine + Sulfur-Acceptors
  52784, rxn53359; Rhea 52784, 52785, 52786, 52787; not balanced as written (CI:-2)
H+ + Chlorophyll a <=> Mg + pheophytin a
  52788, rxn53360; Rhea 52788, 52789, 52790, 52791
2 H+ + chlorophyllide a <=> Mg + Pheophorbide a
  52792, rxn53361; Rhea 52792, 52793, 52794, 52795
S-Adenosyl-L-methionine + adenosine in U6 snRNA <=> S-Adenosyl-homocysteine + H+ + N(6)-methyladenosine in U6 snRNA
  52808, rxn53362; Rhea 52808, 52809, 52810, 52811; not balanced as written (CPDFORMERROR)
H2O + 1',3'-bis-[1,2-di-(9Z,12Z-octadecadienoyl)-sn-glycero-3-phospho]-glycerol => H+ + Linoleate + 1'-[1,2-di-(9Z,12Z-octadecadienoyl)-sn-glycero-3-phospho]-3'-[1-(9Z,12Z-octadecadienoyl)-sn-glycero-3-phospho]-glycerol
  52812, rxn53363; dG'0 -5.4 +/- 0.7 kcal/mol (eQuilibrator); Rhea 52812, 52813, 52814, 52815
UDP-N-acetylglucosamine + N-Acetyl-beta-D-glucosaminyl-glycopeptide <=> UDP + H+ + an N-acetyl-beta-D-glucosaminyl-(1->4)-N-acetyl-beta-D-glucosaminyl derivative
  52816, rxn53364; Rhea 52816, 52817, 52818, 52819
L-Serine + Succinyl-CoA <=> CoA + O-succinyl-L-serine
  52820, rxn53365; Rhea 52820, 52821, 52822, 52823
NADPH + O2 + H+ + (1S,4R)-Iso-dihydrocarvone => H2O + NADP + (3S,6S)-6-Isopropenyl-3-methyl-2-oxo-oxepanone
  52828, rxn53366; Rhea 52828, 52829, 52830, 52831
NADPH + O2 + H+ + 1-Hydroxymenth-8-en-2-one => H2O + NADP + 3-Isopropenyl-4H-hexano-lactones
  52832, rxn53367; Rhea 52832, 52833, 52834, 52835
UDP-glucose + Vanillate <=> UDP + 1-O-Vanilloyl-beta-D-glucose
  52840, rxn53368; dG'0 2.7 +/- 0.7 kcal/mol (eQuilibrator); Rhea 52840, 52841, 52842, 52843
UDP-glucose + Protocatechuate <=> UDP + 1-O-(3,4-dihydroxy-benzoyl)-beta-D-glucose
  52844, rxn53369; dG'0 2.7 +/- 0.7 kcal/mol (eQuilibrator); Rhea 52844, 52845, 52846, 52847
Cx-SAM + 5-hydroxyuridine(34) in tRNA <=> S-Adenosyl-homocysteine + H+ + 5-carboxymethoxyuridine(34) in tRNA
  52848, rxn53370; Rhea 52848, 52849, 52850, 52851; not balanced as written (CPDFORMERROR)
3 O2 + 2 Reduced flavodoxin + a C2-C8-saturated long-chain fatty acyl-[ACP] <=> 3 H2O + 3 H+ + RCHO + 2 Oxidized flavodoxin + 6-carboxyhexanoyl-[ACP]
  52852, rxn53371; Rhea 52852, 52853, 52854, 52855; not balanced as written (CPDFORMERROR)
H+ + Dimethylglycine + oxidized [electron-transfer flavoprotein] + (6S)-5,6,7,8-tetrahydrofolyl-(gamma-L-Glu)(n) <=> Sarcosine + Reduced electron-transferring flavoprotein + (6R)-5,10-methylenetetrahydrofolyl-(gamma-L-Glu)(n)
  52856, rxn53372; Rhea 52856, 52857, 52858, 52859; not balanced as written (CPDFORMERROR)
GDP-beta-L-fucose + an alpha-Neu5Ac-(2->3)-beta-D-Gal-(1->4)-beta-D-GlcNAc-(1->3)-beta-D-Gal-(1->4)-[alpha-L-Fuc-(1->3)]-beta-D-GlcNAc derivative <=> GDP + H+ + an alpha-Neu5Ac-(2->3)-beta-D-Gal-(1->4)-[alpha-L-Fuc-(1->3)]-beta-D-GlcNAc-(1->3)-beta-D-Gal-(1->4)-[alpha-L-Fuc-(1->3)]-beta-D-GlcNAc derivative
  52864, rxn53373; Rhea 52864, 52865, 52866, 52867
UDPglucuronate + 17alpha-Estradiol => UDP + H+ + 17alpha-estradiol 3-O-(beta-D-glucuronate)
  52868, rxn53374; dG'0 -18.0 +/- 0.5 kcal/mol (eQuilibrator); Rhea 52868, 52869, 52870, 52871
UDPglucuronate + 17alpha-Estradiol <=> UDP + H+ + 17alpha-estradiol 17-O-(beta-D-glucuronate)
  52872, rxn53375; dG'0 -1.0 +/- 0.6 kcal/mol (eQuilibrator); Rhea 52872, 52873, 52874, 52875
UDPglucuronate + 16beta,17beta-estriol <=> UDP + H+ + 16beta,17beta-estriol 3-O-(beta-D-glucuronate)
  52876, rxn53376; Rhea 52876, 52877, 52878, 52879
UDPglucuronate + 16beta,17beta-estriol <=> UDP + H+ + 16beta,17beta-estriol 16-O-(beta-D-glucuronate)
  52880, rxn53377; Rhea 52880, 52881, 52882, 52883
H2O + ATP + 6 H+ + dihydrocorphinate + 3 Donor-H2 <=> ADP + Phosphate + 3 Sulfur-Acceptors + 15,17(3)-seco-F430-17(3)-acid
  52900, rxn53378; Rhea 52900, 52901, 52902, 52903; not balanced as written (CI:-6)
ATP + 15,17(3)-seco-F430-17(3)-acid <=> ADP + Phosphate + Factor F430
  52904, rxn53379; Rhea 52904, 52905, 52906, 52907
UDPglucuronate + 16alpha,17alpha-estriol <=> UDP + H+ + 16alpha,17alpha-estriol 17-O-(beta-D-glucuronate)
  52916, rxn53380; Rhea 52916, 52917, 52918, 52919
UDPglucuronate + 16alpha,17alpha-estriol <=> UDP + H+ + 16alpha,17alpha-estriol 16-O-(beta-D-glucuronate)
  52920, rxn53381; Rhea 52920, 52921, 52922, 52923
UDPglucuronate + 16alpha,17alpha-estriol <=> UDP + H+ + 16alpha,17alpha-estriol 3-O-(beta-D-glucuronate)
  52924, rxn53382; Rhea 52924, 52925, 52926, 52927
2 H2O + cdiGMP => 2 H+ + 2 GMP
  52928, rxn53383; Rhea 52928, 52929, 52930, 52931
H2O + Acetyl-ACP + 3-oxobutanoyl-[ACP] <=> H+ + ACP + (3S)-hydroxy-3-methylglutaryl-[ACP]
  52936, rxn53384; Rhea 52936, 52937, 52938, 52939; not balanced as written (CPDFORMERROR)
UDPglucuronate + Chenodiol <=> UDP + chenodeoxycholoyl-24-O-(beta-D-glucuronate)
  52940, rxn53385; dG'0 3.6 +/- 0.7 kcal/mol (eQuilibrator); Rhea 52940, 52941, 52942, 52943
UDPglucuronate + Cholate <=> UDP + choloyl-24-O-(beta-D-glucuronate)
  52944, rxn53386; dG'0 3.6 +/- 0.7 kcal/mol (eQuilibrator); Rhea 52944, 52945, 52946, 52947
UDPglucuronate + Deoxycholate <=> UDP + deoxycholoyl-24-O-(beta-D-glucuronate)
  52948, rxn53387; dG'0 3.6 +/- 0.7 kcal/mol (eQuilibrator); Rhea 52948, 52949, 52950, 52951
UDPglucuronate + Lithocholate <=> UDP + lithocholoyl-24-O-(beta-D-glucuronate)
  52952, rxn53388; dG'0 3.6 +/- 0.7 kcal/mol (eQuilibrator); Rhea 52952, 52953, 52954, 52955
UDPglucuronate + Hyodeoxycholate <=> UDP + hyodeoxycholoyl-24-O-(beta-D-glucuronate)
  52956, rxn53389; dG'0 3.6 +/- 0.7 kcal/mol (eQuilibrator); Rhea 52956, 52957, 52958, 52959
UDPglucuronate + Hyocholate <=> UDP + hyocholoyl-24-O-(beta-D-glucuronate)
  52960, rxn53390; dG'0 3.6 +/- 0.7 kcal/mol (eQuilibrator); Rhea 52960, 52961, 52962, 52963
UDPglucuronate + Hyodeoxycholate <=> UDP + H+ + 6alpha-Glucuronosylhyodeoxycholate
  52964, rxn53391; dG'0 -0.9 +/- 0.6 kcal/mol (eQuilibrator); Rhea 52964, 52965, 52966, 52967
UDPglucuronate + Hyocholate <=> UDP + H+ + hyocholate 6-O-(beta-D-glucuronate)
  52968, rxn53392; dG'0 -0.9 +/- 0.6 kcal/mol (eQuilibrator); Rhea 52968, 52969, 52970, 52971
O2 + Reduced flavodoxin + a C2-C8-saturated long-chain fatty acyl-[ACP] <=> H2O + H+ + Oxidized flavodoxin + a (7S)-7-hydroxy-C2-C8-saturated long-chain fatty acyl-[ACP]
  52972, rxn53393; Rhea 52972, 52973, 52974, 52975; not balanced as written (CPDFORMERROR)
O2 + Reduced flavodoxin + a (7S)-7-hydroxy-C2-C8-saturated long-chain fatty acyl-[ACP] <=> H2O + H+ + Oxidized flavodoxin + a (7R,8R)-7,8-dihydroxy-C2-C8-saturated long-chain fatty acyl-[ACP]
  52976, rxn53394; Rhea 52976, 52977, 52978, 52979; not balanced as written (CPDFORMERROR)
O2 + Reduced flavodoxin + a (7R,8R)-7,8-dihydroxy-C2-C8-saturated long-chain fatty acyl-[ACP] <=> 2 H2O + H+ + RCHO + Oxidized flavodoxin + 7-Oxoheptanoyl-ACPs
  52980, rxn53395; Rhea 52980, 52981, 52982, 52983; not balanced as written (CPDFORMERROR)
H2O + Oxidized flavodoxin + 7-Oxoheptanoyl-ACPs <=> Reduced flavodoxin + 6-carboxyhexanoyl-[ACP]
  52984, rxn53396; Rhea 52984, 52985, 52986, 52987; not balanced as written (CPDFORMERROR)
Dehydrospermidine + [deoxyhypusine synthase]-L-lysine <=> 1,3-Propanediamine + [deoxyhypusine synthase]-N-(4-aminobutylidene)-L-lysine
  52988, rxn53397; Rhea 52988, 52989, 52990, 52991; not balanced as written (CPDFORMERROR)
[eIF5A protein]-L-lysine + [deoxyhypusine synthase]-N-(4-aminobutylidene)-L-lysine <=> [deoxyhypusine synthase]-L-lysine + [eIF5A protein]-N-(4-aminobutylidene)-L-lysine
  52992, rxn53398; Rhea 52992, 52993, 52994, 52995; not balanced as written (CPDFORMERROR)
NADH + H+ + [eIF5A protein]-N-(4-aminobutylidene)-L-lysine <=> NAD + [eIF5A protein]-deoxyhypusine
  52996, rxn53399; Rhea 52996, 52997, 52998, 52999; not balanced as written (CPDFORMERROR)
UDPglucuronate + Androstanolone <=> UDP + H+ + 5alpha-dihydrotestosterone 17-O-(beta-D-glucuronate)
  53000, rxn53400; dG'0 -0.6 +/- 0.6 kcal/mol (eQuilibrator); Rhea 53000, 53001, 53002, 53003
UDPglucuronate + 2-OH-Estradiol <=> UDP + H+ + 2-hydroxy-17beta-estradiol 3-O-(beta-D-glucuronate)
  53004, rxn53401; Rhea 53004, 53005, 53006, 53007
H2O + L-Amino acid + a plastoquinone <=> NH3 + a 2-oxocarboxylate + a plastoquinol
  53020, rxn53402; Rhea 53020, 53021, 53022, 53023; not balanced as written (CPDFORMERROR)
H2O + L-Arginine + a plastoquinone <=> NH3 + 2-Oxo-5-guanidinopentanoate + a plastoquinol
  53024, rxn53403; Rhea 53024, 53025, 53026, 53027; not balanced as written (CPDFORMERROR)
UDPglucuronate + Lithocholate <=> UDP + H+ + lithocholoyl-3-O-(beta-D-glucuronate)
  53028, rxn53404; dG'0 -0.9 +/- 0.6 kcal/mol (eQuilibrator); Rhea 53028, 53029, 53030, 53031
UDPglucuronate + 2-OH-Estradiol <=> UDP + H+ + 17beta-estradiol 2-O-(beta-D-glucuronate)
  53032, rxn53405; Rhea 53032, 53033, 53034, 53035
UDPglucuronate + 4-OH-Estradiol <=> UDP + H+ + 4-hydroxy-17beta-estradiol 3-O-(beta-D-glucuronate)
  53036, rxn53406; Rhea 53036, 53037, 53038, 53039
UDPglucuronate + 4-OH-Estradiol <=> UDP + H+ + 17beta-estradiol 4-O-(beta-D-glucuronate)
  53040, rxn53407; Rhea 53040, 53041, 53042, 53043
S-Adenosyl-L-methionine + a 5'-end (N(7)-methyl 5'-triphosphoguanosine)-(2'-O-methyl-purine-ribonucleoside)-(ribonucleotide) in mRNA <=> S-Adenosyl-homocysteine + H+ + a 5'-end (N(7)-methyl 5'-triphosphoguanosine)-(2'-O-methyl-purine-ribonucleoside)-(2'-O-methyl-ribonucleotide) in mRNA
  53044, rxn53408; Rhea 53044, 53045, 53046, 53047; not balanced as written (CPDFORMERROR)
UDPglucuronate + 2-Hydroxyestrone <=> UDP + H+ + 2-hydroxyestrone 3-O-(beta-D-glucuronate)
  53048, rxn53409; Rhea 53048, 53049, 53050, 53051
UDPglucuronate + 4-hydroxyestrone <=> UDP + H+ + 4-hydroxyestrone 3-O-(beta-D-glucuronate)
  53052, rxn53410; Rhea 53052, 53053, 53054, 53055
S-Adenosyl-L-methionine + 4-demethylwyosine(37) in tRNA(Phe) <=> S-Adenosyl-homocysteine + H+ + isowyosine(37) in tRNA(Phe)
  53056, rxn53411; Rhea 53056, 53057, 53058, 53059; not balanced as written (CPDFORMERROR)
UDPglucuronate + 4-hydroxyestrone <=> UDP + H+ + estrone 4-O-(beta-D-glucuronate)
  53060, rxn53412; Rhea 53060, 53061, 53062, 53063
UDPglucuronate + 2-methoxyestrone <=> UDP + H+ + 2-Methoxyestrone 3-glucuronide
  53064, rxn53413; dG'0 -17.6 +/- 0.5 kcal/mol (eQuilibrator); Rhea 53064, 53065, 53066, 53067
UDPglucuronate + 4-methoxyestrone <=> UDP + H+ + 4-methoxyestrone 3-O-(beta-D-glucuronate)
  53068, rxn53414; Rhea 53068, 53069, 53070, 53071
S-Adenosyl-L-methionine + cytidine(34) in mitochondrial tRNA <=> S-Adenosyl-homocysteine + H+ + 5-methylcytidine(34) in mitochondrial tRNA
  53076, rxn53415; Rhea 53076, 53077, 53078, 53079; not balanced as written (CPDFORMERROR)
UDPglucuronate + 4-methoxy-17beta-estradiol <=> UDP + H+ + 4-methoxy-17beta-estradiol 3-O-(beta-D-glucuronate)
  53080, rxn53416; Rhea 53080, 53081, 53082, 53083
UDP-glucose + [(1->2)-beta-D-glucosyl](n) <=> UDP + H+ + [(1->2)-beta-D-glucosyl](n+1)
  53084, rxn53417; Rhea 53084, 53085, 53086, 53087; not balanced as written (CPDFORMERROR)
S-Adenosyl-L-methionine + 2-OH-Estradiol <=> S-Adenosyl-homocysteine + H+ + 2-hydroxy-3-methoxy-17beta-estradiol
  53092, rxn53418; Rhea 53092, 53093, 53094, 53095
S-Adenosyl-L-methionine + 4-OH-Estradiol <=> S-Adenosyl-homocysteine + H+ + 4-methoxy-17beta-estradiol
  53096, rxn53419; Rhea 53096, 53097, 53098, 53099
S-Adenosyl-L-methionine + 2-Hydroxyestrone <=> S-Adenosyl-homocysteine + H+ + 2-methoxyestrone
  53100, rxn53420; Rhea 53100, 53101, 53102, 53103
S-Adenosyl-L-methionine + 4-hydroxyestrone <=> S-Adenosyl-homocysteine + H+ + 4-methoxyestrone
  53104, rxn53421; Rhea 53104, 53105, 53106, 53107
S-Adenosyl-L-methionine + 2-Hydroxyestrone <=> S-Adenosyl-homocysteine + H+ + 2-hydroxy-3-methoxy-estrone
  53108, rxn53422; Rhea 53108, 53109, 53110, 53111
NADP + 3alpha-hydroxy-5alpha-androstane 17-O-(beta-D-glucuronate) <=> NADPH + H+ + 5alpha-dihydrotestosterone 17-O-(beta-D-glucuronate)
  53112, rxn53423; dG'0 2.2 +/- 0.4 kcal/mol (eQuilibrator); Rhea 53112, 53113, 53114, 53115
NAD + 11-Beta-Hydroxysteroids1 <=> NADH + H+ + 11-Oxosteroids
  53116, rxn53424; Rhea 53116, 53117, 53118, 53119
NADP + (3beta,5alpha,17beta)-3-hydroxyandrostan-17-yl sulfate <=> NADPH + H+ + 5alpha-dihydrotestosterone sulfate
  53120, rxn53425; dG'0 2.2 +/- 0.4 kcal/mol (eQuilibrator); Rhea 53120, 53121, 53122, 53123
Lycopene => delta-carotene
  53124, rxn53426; Rhea 53124, 53125, 53126, 53127
delta-carotene => epsilon-Carotene
  53128, rxn53427; Rhea 53128, 53129, 53130, 53131
3-Oxo-Delta-4-Steroids + Sulfur-Acceptors <=> 2 H+ + Donor-H2 + a 3-oxo-Delta(1,4)-steroid
  53132, rxn53428; Rhea 53132, 53133, 53134, 53135; not balanced as written (CI:2)
NADP + (3beta,5alpha,17beta)-3-hydroxy-androstan-17-yl sulfate <=> NADPH + H+ + 5alpha-dihydrotestosterone sulfate
  53136, rxn53429; dG'0 2.2 +/- 0.4 kcal/mol (eQuilibrator); Rhea 53136, 53137, 53138, 53139
O2 + Anandamide + reduced [NADPH--hemoprotein reductase] <=> H2O + H+ + N-(8,9-epoxy-5Z,11Z,14Z-eicosatrienoyl)-ethanolamine + oxidized [NADPH--hemoprotein reductase]
  53140, rxn53430; Rhea 53140, 53141, 53142, 53143; not balanced as written (CPDFORMERROR)
O2 + Anandamide + reduced [NADPH--hemoprotein reductase] <=> H2O + H+ + N-(11,12-epoxy-5Z,8Z,14Z-eicosatrienoyl)-ethanolamine + oxidized [NADPH--hemoprotein reductase]
  53144, rxn53431; Rhea 53144, 53145, 53146, 53147; not balanced as written (CPDFORMERROR)
O2 + Anandamide + reduced [NADPH--hemoprotein reductase] <=> H2O + H+ + N-(14,15-epoxy-5Z,8Z,11Z-eicosatrienoyl)-ethanolamine + oxidized [NADPH--hemoprotein reductase]
  53148, rxn53432; Rhea 53148, 53149, 53150, 53151; not balanced as written (CPDFORMERROR)
O2 + Anandamide + reduced [NADPH--hemoprotein reductase] <=> H2O + H+ + N-(20-hydroxy-5Z,8Z,11Z,14Z-eicosatetraenoyl)-ethanolamine + oxidized [NADPH--hemoprotein reductase]
  53152, rxn53433; Rhea 53152, 53153, 53154, 53155; not balanced as written (CPDFORMERROR)
O2 + Anandamide + reduced [NADPH--hemoprotein reductase] <=> H2O + H+ + N-(5,6-epoxy-8Z,11Z,14Z-eicosatrienoyl)-ethanolamine + oxidized [NADPH--hemoprotein reductase]
  53156, rxn53434; Rhea 53156, 53157, 53158, 53159; not balanced as written (CPDFORMERROR)
H2O + N-acyl-sn-glycero-3-phosphoethanolamine <=> H+ + Glycerol-3-phosphate + N-(Long-chain-acyl)ethanolamine
  53160, rxn53435; Rhea 53160, 53161, 53162, 53163
H2O + N,1-diacyl-sn-glycero-3-phosphoethanolamine <=> H+ + 1-Acyl-sn-glycerol 3-phosphate + N-(Long-chain-acyl)ethanolamine
  53164, rxn53436; Rhea 53164, 53165, 53166, 53167; not balanced as written (MI:C:17/H:33/R:-1)
H2O + N-hexadecanoyl-1-(9Z-octadecenoyl)-sn-glycero-3-phosphoethanolamine <=> H+ + 1-Acyl-sn-glycerol 3-phosphate + Palmidrol
  53168, rxn53437; Rhea 53168, 53169, 53170, 53171
H2O + 1-16:0-lysoPE => H+ + Aminoethanol + 1-Palmitoylglycerol 3-phosphate
  53172, rxn53438; Rhea 53172, 53173, 53174, 53175
H2O + N-acyl-1-O-(1Z-alkenyl)-sn-glycero-3-phosphoethanolamine <=> H+ + N-(Long-chain-acyl)ethanolamine + 1-(1-Alkenyl)-sn-glycero-3-phosphate
  53176, rxn53439; Rhea 53176, 53177, 53178, 53179
D-Erythrose <=> D-Erythrulose
  53180, rxn53440; dG'0 -0.6 +/- 0.3 kcal/mol (eQuilibrator); Rhea 53180, 53181, 53182, 53183
H2O + 1-O-(1Z-octadecenyl)-sn-glycero-3-phospho-N-hexadecanoyl-ethanolamine <=> H+ + Palmidrol + 1-O-(1Z-octadecenyl)-sn-glycero-3-phosphate
  53184, rxn53441; Rhea 53184, 53185, 53186, 53187
H2O + 1-O-(1Z-octadecenyl)-sn-glycero-3-phospho-(N-9Z-octadecenoyl)-ethanolamine <=> H+ + Oleoylethanolamide + 1-O-(1Z-octadecenyl)-sn-glycero-3-phosphate
  53188, rxn53442; Rhea 53188, 53189, 53190, 53191
H2O + 1-O-(1Z-octadecenyl)-sn-glycero-3-phospho-(N-5Z,8Z,11Z,14Z-eicosatetraenoyl)-ethanolamine <=> H+ + Anandamide + 1-O-(1Z-octadecenyl)-sn-glycero-3-phosphate
  53192, rxn53443; Rhea 53192, 53193, 53194, 53195
O2 + Testosterone + reduced [NADPH--hemoprotein reductase] <=> H2O + H+ + 16alpha-Hydroxytestosterone + oxidized [NADPH--hemoprotein reductase]
  53196, rxn53444; Rhea 53196, 53197, 53198, 53199; not balanced as written (CPDFORMERROR)
O2 + Androstanolone + reduced [NADPH--hemoprotein reductase] <=> H2O + H+ + 17beta,19-dihydroxy-3-oxo-5alpha-androstanone + oxidized [NADPH--hemoprotein reductase]
  53200, rxn53445; Rhea 53200, 53201, 53202, 53203; not balanced as written (CPDFORMERROR)
O2 + 17beta,19-dihydroxy-3-oxo-5alpha-androstanone + reduced [NADPH--hemoprotein reductase] <=> 2 H2O + H+ + 17beta-hydroxy-3,19-dioxo-5alpha-androstanone + oxidized [NADPH--hemoprotein reductase]
  53204, rxn53446; Rhea 53204, 53205, 53206, 53207; not balanced as written (CPDFORMERROR)